An enzyme class
Reactions measured:
- H2O + N-Benzylformamide <-> Formate + Benzylamine
- N-Butylformamide <-> Formate + Butylamine

EC 3.5.1.91, N-substituted formamide deformylase (SABIO-RK enzyme)
Other names: N-benzylformamide amidohydrolase; NfdA
Class: Hydrolases > Acting on carbon-nitrogen bonds, other than peptide bonds > In linear amides